Organism: Bacillus subtilis subsp. subtilis str. 168
Source: Abasy Atlas
Method: natural decomposition of the regulatory network into locally independent modules

Genes:
- BSU_misc_RNA_16
- ykkC: multidrug resistance protein
- ykkD: multidrug resistance protein

Regulatory module: Module M10: transport
Enriched processes: transport (GO:0006810, q = 1.1e-02); response to antibiotic (GO:0046677, q = 2.0e-03)
